Pathway figure: Maintaining maximal metabolic flux by gene expression control
Paper: Maintaining maximal metabolic flux by gene expression control. Robert Planqué, et al. PLoS Comput Biol. 2018 Sep;14(9):e1006412. PMC6168163, F2
Candidate Homo sapiens genes, from OCR of the figure and alias matching: GLC1P, CRP, TF, ELL

Caption: Four well-characterised metabolic pathways in which a metabolite binds to a transcription factor (TF) to influence gene expression. The qORAC framework applies to each of them: in each case, the qORAC formalism gives rise to the enzyme synthesis rates that steer the metabolic pathway to maximal metabolic rates that are robust to changes in the external concentration (external with respect to the pathway). (A) The lac operon in E. coli, with sensor Allolactose binding to LacI; (B) The galactose uptake system in yeast, with sensor internal galactose binding to gal3p; (C) The control of glycolytic enzymes via sensors FBP (binding to Cra), and cAMP (binding to Crp); (D) The control of the L-Tryptophan biosynthesis pathway by the amino acid binding to TrpR; (E) The general scheme of a qORAC-steered pathway. Abbreviations:Lacout, external lactose; Allolac, allolactose; αKG, α-ketoglutarate;Galout, external galactose; Galin, internal galactose; Gal-1P, galactose-1-phosphate; Glc-1P, glucose-1-phosphate; UDP-Glc, uridine-diphosphate-glucose; UDP-Gal, uridine-diphosphate-galactose; Glu, glucose; FBP, fructose-1,6-biphosphate; PEP, phosphoenolpyruvate; PYR, pyruvate; cAMP, cyclic AMP; ATP, adenosine-triphosphate; Cho, chorismate; Ant, Anthranilate; NAnt, N-(5’-phosphoribosyl)-anthranilate; ECP1P, Enol-1-0-carboxy-phenylamino-1-deoxyribulose phosphate; Ind, Indole-3-glycerol-P; L-Tryp, L-tryptophan.
